Kat8 (MGI:MGI:1915023)
Organism: Mus musculus
Type: Gene Ontology causal activity model

Annotated activities:
- Kat8 acts causally upstream of or within regulation of autophagy [GO_REF:0000008]
Other statements:
- Kat8 (located in kinetochore) [PMID 14519686]
- Kat8 (located in nuclear matrix) [PMID 21746928]